epicatechin gallate
Mus musculus, Comparative Toxicogenomics Database, MeSH C062669

Epicatechin gallate results in decreased activity of protein:
- Ptgs1 (PMID 11962253)

Interactions in context:
- epicatechin gallate inhibits the reaction [Benzo(a)pyrene results in increased expression of BCL2 mRNA] (PMID 18656336)
- epicatechin gallate results in decreased expression of and results in decreased activity of CYP1A protein (PMID 14600287)
- [Sodium Glutamate co-treated with gallocatechol co-treated with Catechin co-treated with epigallocatechin gallate co-treated with epicatechin gallate co-treated with gallocatechol co-treated with gallocatechin gallate] affects the expression of CYP1A2 mRNA (PMID 25663641)
- [Sodium Glutamate co-treated with gallocatechol co-treated with Catechin co-treated with epigallocatechin gallate co-treated with epicatechin gallate co-treated with gallocatechol co-treated with gallocatechin gallate] affects the expression of CYP2A5 mRNA (PMID 25663641)
- [Sodium Glutamate co-treated with gallocatechol co-treated with Catechin co-treated with epigallocatechin gallate co-treated with epicatechin gallate co-treated with gallocatechol co-treated with gallocatechin gallate] affects the expression of CYP2B10 mRNA (PMID 25663641)
- [Sodium Glutamate co-treated with gallocatechol co-treated with Catechin co-treated with epigallocatechin gallate co-treated with epicatechin gallate co-treated with gallocatechol co-treated with gallocatechin gallate] affects the expression of CYP2C29 mRNA (PMID 25663641)
- [Sodium Glutamate co-treated with gallocatechol co-treated with Catechin co-treated with epigallocatechin gallate co-treated with epicatechin gallate co-treated with gallocatechol co-treated with gallocatechin gallate] affects the expression of CYP2D22 mRNA (PMID 25663641)
- [Sodium Glutamate co-treated with gallocatechol co-treated with Catechin co-treated with epigallocatechin gallate co-treated with epicatechin gallate co-treated with gallocatechol co-treated with gallocatechin gallate] affects the expression of CYP2E1 mRNA (PMID 25663641)
- [Sodium Glutamate co-treated with gallocatechol co-treated with Catechin co-treated with epigallocatechin gallate co-treated with epicatechin gallate co-treated with gallocatechol co-treated with gallocatechin gallate] affects the expression of CYP3A11 mRNA (PMID 25663641)
- [Sodium Glutamate co-treated with gallocatechol co-treated with Catechin co-treated with epigallocatechin gallate co-treated with epicatechin gallate co-treated with gallocatechol co-treated with gallocatechin gallate] affects the expression of CYP3A13 mRNA (PMID 25663641)
- epicatechin gallate inhibits the reaction [Benzo(a)pyrene results in increased expression of HRAS mRNA] (PMID 18656336)
- epicatechin gallate inhibits the reaction [Benzo(a)pyrene results in increased expression of HRAS protein] (PMID 18656336)
- epicatechin gallate inhibits the reaction [Tetradecanoylphorbol Acetate results in increased expression of IL1A mRNA] (PMID 7665919)
- [Sodium Glutamate co-treated with gallocatechol co-treated with Catechin co-treated with epigallocatechin gallate co-treated with epicatechin gallate co-treated with gallocatechol co-treated with gallocatechin gallate] affects the expression of INS1 protein (PMID 25663641)
- [Sodium Glutamate co-treated with gallocatechol co-treated with Catechin co-treated with epigallocatechin gallate co-treated with epicatechin gallate co-treated with gallocatechol co-treated with gallocatechin gallate] affects the expression of LEP protein (PMID 25663641)
- epicatechin gallate inhibits the reaction [Benzo(a)pyrene results in increased expression of MYC mRNA] (PMID 18656336)
- epicatechin gallate promotes the reaction [Benzo(a)pyrene results in increased expression of TRP53 mRNA] (PMID 18656336)

Effects on cell and tissue processes:
- [Sodium Glutamate co-treated with gallocatechol co-treated with Catechin co-treated with epigallocatechin gallate co-treated with epicatechin gallate co-treated with gallocatechol co-treated with gallocatechin gallate] affects glucuronosyltransferase activity, in Intestine, Small (PMID 25663641)
